POF1B: innate immunity interactions
Curated in InnateDB. Organism: Homo sapiens.

- ZSCAN20 interacts with POF1B (physical association). anti tag coimmunoprecipitation, epithelial cell, embryonic kidney cell line, PMID 26186194